Text mining of the figure suggests these Homo sapiens genes: TLR1, P2RX7, TLR7, TLR8, NLRP3, TLR3, TLR5, TLR6, TLR2, TLR9, TNF, TLR4, IL1B, TLR10, TNFRSF1A, PYCARD

Caption: Two signal requirement for inflammasome activation. Inflammasome activation requires at least a two signal process. Signal 1 results in transcriptional upregulation of procytokines and inflammasome components via an NF-κβ pathway. Signal 2 is provided by a diverse range of stimuli and results in assembly of the inflammasome, cleavage of caspase-1, and activation and secretion of cytokines. To see this illustration in color, the reader is referred to the web version of this article at www.liebertpub.com/ars
Paper: Therapeutic Opportunities in Damage-Associated Molecular Pattern-Driven Metabolic Diseases. Irma Garcia-Martinez, et al. Antioxid Redox Signal. 2015 Dec 10;23(17):1305-1315. PMC4685500, FIG. 2.
Pathway figure: Therapeutic Opportunities in Damage-Associated Molecular Pattern-Driven Metabolic Diseases
